microRNA: hsa-miR-320a
Species: Homo sapiens
Database: DIANA-TarBase

Experimentally supported targets (199):
ABHD12, ACTR2, AGO1, ANKRD17, ANP32B, ARFIP1, ARL9, ASXL2, ATM, BABAM2, BAZ2A, BCL2L11, BCOR, BDP1, BLOC1S1, BROX, BTG2, CALU, CANX, CAP1, CAPNS1, CCDC82, CCND2, CFAP206, CHD1L,
CHD9, CLUH, CMAS, CMPK1, CNIH1, COPG2, COTL1, COX6B1, CYB561D1, DCAF11, DCP1A, DENND4C, DESI2, DHX36, DIAPH1, DIP2C, DIPK1A, DNAJC14, DR1, DVL3, EAF1, EIF3F, EIF3L, ENSG00000124693, ENSG00000182217,
ENSG00000183558, ENSG00000196331, ENSG00000197459, EPB41, EPG5, EPM2AIP1, ESRRG, EZH2, FAM234A, FGL1, GARRE1, GART, GLUL, GPAT4, GPCPD1, H1-4, H2BC12, H2BC21, HERC1, HIPK1, HLA-DPA1, HNRNPF, HOXA10, HSP90AB1, IGF1R,
IGF2BP3, INTS14, JUN, KLF13, KRIT1, KRTAP2-3, LATS1, LITAF, LMAN1, LRP6, LYN, MAP1A, MAPK4, MAPK8IP3, MID1IP1, MIER3, MLLT3, MOCS1, MRPS5, MT-CO2, MT-ND4, MYC, NADK, NBPF12, NCOA2,
NEO1, NIPA2, NIT2, NOLC1, NT5C3A, OCRL, OSTC, PAPOLA, PBX1, PBX3, PDLIM1, PDLIM5, PDSS1, PER2, PHC3, PIKFYVE, PJA2, PLEKHA3, POU2F1, PPIA, PPM1A, PPP1R9A, PRKX, PRMT5, PRRC2C,
PTP4A2, PTPN12, PTPRN, RAB11FIP2, RAB14, RAB3IP, RAC1, RACK1, RAD23B, RAN, RBMS2, RGS10, RGS5, RIT1, RNF139, RNF150, RNF185, RORA, RPS27, RRP1B, SACK1G, SALL1, SCAF1, SEC24D, SFT2D2,
SLC25A3, SLC2A1, SLC2A3, SLC48A1, SLC49A4, SMNDC1, SPEN, SSX2IP, SUSD6, SYF2, TASOR2, TCF7L2, TDP1, TESPA1, TET3, TM4SF4, TMED10, TMEM97, TMPO, TMX3, TOB1, TRAPPC14, TRIM24, TSC22D2, TUBA1B,
UBAP1, UBE2H, UBE2W, UBN2, UBQLN4, UNK, USF2, USP42, VDAC1, VKORC1, VPS35, WARS1, WDFY2, WLS, WWTR1, XBP1, XPO4, ZIC2, ZNF107, ZNF254, ZNF675, ZNF710, ZNF714, ZNRD2
